heterotrimeric G-protein GTPase
Rhea reaction RHEA:19669 (part 1 of 11)

Enzyme classification: EC 3.6.5.1, heterotrimeric G-protein GTPase; EC 3.6.5.n1, elongation factor 4; EC 3.6.5.2, small monomeric GTPase; EC 3.6.5.3, protein-synthesizing GTPase; EC 3.6.5.4, signal-recognition-particle GTPase; EC 3.6.5.5, dynamin GTPase; EC 3.6.5.6, tubulin GTPase
Equation: GTP + H2O = GDP + phosphate + H(+)
Participants:
- GTP [GTP(4−)]: CHEBI:37565; formula C10H12N5O14P3, charge -4; SMILES Nc1nc2c(ncn2[C@@H]2O[C@H](COP(=O)([O-])OP(=O)([O-])OP(=O)([O-])[O-])[C@@H](O)[C@H]2O)c(=O)[nH]1
- H2O [water]: CHEBI:15377; formula H2O, charge 0; SMILES O
- GDP [GDP(3−)]: CHEBI:58189; formula C10H12N5O11P2, charge -3; SMILES Nc1nc2c(ncn2[C@@H]2O[C@H](COP(=O)([O-])OP(=O)([O-])[O-])[C@@H](O)[C@H]2O)c(=O)[nH]1
- phosphate [hydrogenphosphate]: CHEBI:43474; formula HO4P, charge -2; SMILES O=P([O-])([O-])O
- H(+) [hydron]: CHEBI:15378; formula H, charge 1; SMILES [H+]
Reaction SMILES (left to right): NC1=NC2=C(N=CN2[C@@H]2O[C@H](COP(=O)([O-])OP(=O)([O-])OP(=O)([O-])[O-])[C@@H](O)[C@H]2O)C(=O)N1.[H]O[H]>>NC1=NC2=C(N=CN2[C@@H]2O[C@H](COP(=O)([O-])OP(=O)([O-])[O-])[C@@H](O)[C@H]2O)C(=O)N1.O=P([O-])([O-])O.[H+]
Status: approved, chemically balanced.
Gene Ontology function: GO:0003924 GTPase activity
Cross-references: Reactome R-HSA-8851494.6; EcoCyc RXN0-5462; MetaCyc RXN0-5462; KEGG R00335
Comment: RHEA:19669 part of RHEA:64904 RHEA:19669 part of RHEA:83279
Specific form of: a ribonucleoside 5'-triphosphate + H2O = a ribonucleoside 5'-diphosphate + phosphate + H(+) (RHEA:23680)

Enzymes curated in Swiss-Prot (3337 proteins, 1274 organisms):
- Arabidopsis thaliana (Mouse-ear cress): EHD2, EH domain-containing protein 2 (B3LF48; by sequence model); TUBA2, Tubulin alpha-2 chain (B9DGT7; physiological direction left-to-right; by similarity); TUBA5, Tubulin alpha-5 chain (B9DHQ0; physiological direction left-to-right; by similarity); SAR1A, Small COPII coat GTPase SAR1A (O04834; physiological direction left-to-right; by similarity); ARAC7, Rac-like GTP-binding protein ARAC7 (O82480; physiological direction left-to-right; by similarity); ARAC10, Rac-like GTP-binding protein ARAC10 (O82481; physiological direction left-to-right; by similarity); TUBA1, Tubulin alpha-1 chain (P11139; physiological direction left-to-right; by similarity); TUBA6, Tubulin alpha-6 chain (P29511; physiological direction left-to-right; by similarity); ARF1, ADP-ribosylation factor 1 (P36397; by similarity); SRP-54A, Signal recognition particle subunit SRP54 1 (P37106; physiological direction left-to-right; by similarity); FFC, Signal recognition particle subunit SRP54, chloroplastic (P37107; physiological direction left-to-right; experimental; PMID:17475780); DRP1A, Phragmoplastin DRP1A (P42697; experimental; PMID:20171176); SRP-54B, Signal recognition particle subunit SRP54 2 (P49966; physiological direction left-to-right; by similarity); SRP-54C, Signal recognition particle subunit SRP54 3 (P49967; physiological direction left-to-right; by similarity); ARAC11, Rac-like GTP-binding protein ARAC11 (P92978; physiological direction left-to-right; by similarity); SAR1B, Small COPII coat GTPase SAR1B (Q01474; physiological direction left-to-right; by similarity); TUBA4, Tubulin alpha-4 chain (Q0WV25; physiological direction left-to-right; by similarity); ARAC1, Rac-like GTP-binding protein ARAC1 (Q38902; physiological direction left-to-right; by similarity); ARAC2, Rac-like GTP-binding protein ARAC2 (Q38903; physiological direction left-to-right; by similarity); ARAC3, Rac-like GTP-binding protein ARAC3 (Q38912; physiological direction left-to-right; by similarity); ARAC4, Rac-like GTP-binding protein ARAC4 (Q38919; physiological direction left-to-right; by similarity); ARAC5, Rac-like GTP-binding protein ARAC5 (Q38937; physiological direction left-to-right; by similarity); TUBA3, Tubulin alpha-3 chain (Q56WH1; physiological direction left-to-right; by similarity); ARC5, Dynamin-like protein ARC5 (Q84N64; physiological direction right-to-left; experimental; PMID:32005784); DRP1B, Phragmoplastin DRP1B (Q84XF3; by similarity); DRP1C, Phragmoplastin DRP1C (Q8LF21; by similarity); DRP1D, Phragmoplastin DRP1D (Q8S3C9; by similarity); EHD1, EH domain-containing protein 1 (Q94CF0; by sequence model); LOS1, Elongation factor 2 (Q9ASR1; physiological direction left-to-right; by similarity); At5g39900, Translation factor GUF1 homolog, mitochondrial (Q9FLE4; by sequence model); At5g08650, Translation factor GUF1 homolog, chloroplastic (Q9FNM5; by sequence model); DRP1E, Phragmoplastin DRP1E (Q9FNX5; by similarity); DRP2B, Dynamin-2B (Q9LQ55; by similarity); ARAC6, Rac-like GTP-binding protein ARAC6 (Q9SBJ6; physiological direction left-to-right; by similarity); DRP2A, Dynamin-2A (Q9SE83); ARAC8, Rac-like GTP-binding protein ARAC8 (Q9SU67; physiological direction left-to-right; by similarity); ARAC9, Rac-like GTP-binding protein ARAC9 (Q9XGU0; physiological direction left-to-right; by similarity)
- Bacillus anthracis: lepA, Elongation factor 4 (Q81LR7; by sequence model); tuf, Elongation factor Tu (Q81VT2; physiological direction left-to-right; by sequence model); tubZ, Tubulin-like protein TubZ (Q9X315; experimental; PMID:18179418, PMID:18198178)
- Bacillus cereus (strain ATCC 10987 / NRS 248): lepA, Elongation factor 4 (Q730L6; by sequence model); tuf, Elongation factor Tu (Q73F98; physiological direction left-to-right; by sequence model); tubZ, Tubulin-like protein TubZ (Q74P24; experimental; PMID:22847006)
- Bacillus subtilis (strain 168): bipA, Large ribosomal subunit assembly factor BipA (O07631; by sequence model); ylaK, Protein PhoH2 (O07635; by similarity); tuf, Elongation factor Tu (P33166; physiological direction left-to-right; by sequence model); ffh, Signal recognition particle protein (P37105; experimental; PMID:7511896); lepA, Elongation factor 4 (P37949; by sequence model); ftsY, Signal recognition particle receptor FtsY (P51835; by sequence model); dynA, Dynamin-like protein A (P54159; experimental; PMID:21205012); yciC, Zinc chaperone YciC (P94400; physiological direction left-to-right; by similarity)
- Bacillus thuringiensis subsp. israelensis: tubZ, Tubulin-like protein TubZ (Q8KNP3; experimental; PMID:17873046, PMID:18198178)
- Bos taurus (Bovine): GPN1, GPN-loop GTPase 1 (A4FUD1; physiological direction left-to-right; by similarity); RAB8A, Ras-related protein Rab-8A (A4FV54; physiological direction left-to-right; by similarity); RHOU, Rho-related GTP-binding protein RhoU (A5D7J5; physiological direction left-to-right; by similarity); GPN2, GPN-loop GTPase 2 (A6H7F2; physiological direction left-to-right; by similarity); DNM2, Dynamin-2 (A6H7I5; physiological direction left-to-right; by similarity); GUF1, Translation factor GUF1, mitochondrial (A6QLJ3; by sequence model); GFM2, Ribosome-releasing factor 2, mitochondrial (A6QNM2; physiological direction left-to-right; by sequence model); RERGL, Ras-related and estrogen-regulated growth inhibitor-like protein (A6QP66; by similarity); RAB6B, Ras-related protein Rab-6B (A6QR46; physiological direction left-to-right; by similarity); ENTPD1, Ectonucleoside triphosphate diphosphohydrolase 1 (O18956; physiological direction left-to-right; by similarity); GNAT1, Guanine nucleotide-binding protein G(t) subunit alpha-1 (P04695; physiological direction left-to-right; experimental; PMID:16469737); GNAT2, Guanine nucleotide-binding protein G(t) subunit alpha-2 (P04696; physiological direction left-to-right; by similarity); GNAS, Guanine nucleotide-binding protein G(s) subunit alpha isoforms short (P04896; physiological direction left-to-right; by similarity); GNAO1, Guanine nucleotide-binding protein G(o) subunit alpha (P08239; physiological direction left-to-right; by similarity); RAB3B, Ras-related protein Rab-3B (P10948; physiological direction left-to-right; by similarity); RAB3C, Ras-related protein Rab-3C (P10949; physiological direction left-to-right; curator inference; PMID:35871249); RAB3A, Ras-related protein Rab-3A (P11023; physiological direction left-to-right; by similarity); GNA11, Guanine nucleotide-binding protein subunit alpha-11 (P38409; physiological direction left-to-right; by similarity); TUFM, Elongation factor Tu, mitochondrial (P49410; physiological direction left-to-right; curator inference; PMID:2808417, PMID:8652669); RAP1B, Ras-related protein Rap-1b (P61223; by similarity); RHOA, Transforming protein RhoA (P61585; physiological direction left-to-right; by similarity); RAP1A, Ras-related protein Rap-1A (P62833; by similarity); RAC1, Ras-related C3 botulinum toxin substrate 1 (P62998; physiological direction left-to-right; by similarity); GNAI1, Guanine nucleotide-binding protein G(i) subunit alpha-1 (P63097; physiological direction left-to-right; by similarity); EEF1A1, Elongation factor 1-alpha 1 (P68103; physiological direction left-to-right; by similarity); Tubulin alpha-1B chain (P81947; physiological direction left-to-right; by similarity); TUBA4A, Tubulin alpha-4A chain (P81948; physiological direction left-to-right; by similarity); DAP3, Small ribosomal subunit protein mS29 (P82922; by similarity); ARF1, ADP-ribosylation factor 1 (P84080; by similarity); RABL6, Rab-like protein 6 (Q08DA0; physiological direction left-to-right; by similarity); DNM1, Dynamin-1 (Q08DF4; physiological direction left-to-right; experimental; PMID:1311055); RAP2C, Ras-related protein Rap-2c (Q08DI5; by similarity); RASL12, Ras-like protein family member 12 (Q08E00; by similarity); RAB5A, Ras-related protein Rab-5A (Q0IIG7; physiological direction left-to-right; by similarity); RAB18, Ras-related protein Rab-18 (Q0IIG8; physiological direction left-to-right; by similarity); GPN3, GPN-loop GTPase 3 (Q0P5E2; physiological direction left-to-right; by similarity); GTPBP8, GTP-binding protein 8 (Q0P5E7; physiological direction left-to-right; by similarity); RERG, Ras-related and estrogen-regulated growth inhibitor (Q0VCJ7; by similarity); RAB30, Ras-related protein Rab-30 (Q17QB7; physiological direction left-to-right; by similarity); Rhov, Rho-related GTP-binding protein RhoV (Q17QI8; physiological direction left-to-right; by similarity); RAB39B, Ras-related protein Rab-39B (Q17QU4; physiological direction left-to-right; by similarity); RAB21, Ras-related protein Rab-21 (Q17R06; physiological direction left-to-right; by similarity); NTPCR, Cancer-related nucleoside-triphosphatase homolog (Q1LZ78; physiological direction left-to-right; by similarity); RHOC, Rho-related GTP-binding protein RhoC (Q1RMJ6; physiological direction left-to-right; by similarity); RAB15, Ras-related protein Rab-15 (Q1RMR4; physiological direction left-to-right; by similarity); TPPP, Tubulin polymerization-promoting protein (Q27957; physiological direction left-to-right; by similarity); RAB26, Ras-related protein Rab-26 (Q29RR0; physiological direction left-to-right; by similarity); RND1, Rho-related GTP-binding protein Rho6 (Q2HJ68; physiological direction left-to-right; by similarity); TUBA1D, Tubulin alpha-1D chain (Q2HJ86; physiological direction left-to-right; by similarity); TUBA8, Tubulin alpha-8 chain (Q2HJB8; physiological direction left-to-right; by similarity); RHOT1, Mitochondrial Rho GTPase 1 (Q2HJF8; physiological direction left-to-right; by similarity); RHOH, Rho-related GTP-binding protein RhoH (Q2HJG3; physiological direction left-to-right; by similarity); RAB1B, Ras-related protein Rab-1B (Q2HJH2; physiological direction left-to-right; by similarity); RAB8B, Ras-related protein Rab-8B (Q2HJI8; physiological direction left-to-right; by similarity); EIF2S3, Eukaryotic translation initiation factor 2 subunit 3 (Q2KHU8; by similarity); HBS1L, HBS1-like protein (Q2KHZ2; physiological direction left-to-right; by similarity); ARL8B, ADP-ribosylation factor-like protein 8B (Q2KI07; physiological direction left-to-right; by similarity); DNM1L, Dynamin-1-like protein (Q2KIA5; by similarity); CDC42, Cell division control protein 42 homolog (Q2KJ93; physiological direction left-to-right; by similarity); SRP54, Signal recognition particle subunit SRP54 (Q2T9U1; physiological direction left-to-right; by similarity); RAB11A, Ras-related protein Rab-11A (Q2TA29; physiological direction left-to-right; by similarity); ARL2, ADP-ribosylation factor-like protein 2 (Q2TA37; physiological direction left-to-right; by similarity); RAB4A, Ras-related protein Rab-4A (Q2TBH7; physiological direction left-to-right; by similarity); ARL3, ADP-ribosylation factor-like protein 3 (Q2TBW6; physiological direction left-to-right; by similarity); LSG1, Large subunit GTPase 1 homolog (Q2YDM7; by similarity); TUBA3, Tubulin alpha-3 chain (Q32KN8; physiological direction left-to-right; by similarity); IRGC, Interferon-inducible GTPase 5 (Q32KW9; physiological direction left-to-right; by similarity); RABL3, Rab-like protein 3 (Q32LJ6; physiological direction left-to-right; by similarity); EEF1A2, Elongation factor 1-alpha 2 (Q32PH8; physiological direction left-to-right; by similarity); RAB11B, Ras-related protein Rab-11B (Q3MHP2; physiological direction left-to-right; by similarity); DRG1, Developmentally-regulated GTP-binding protein 1 (Q3MHP5; by similarity); RAB28, Ras-related protein Rab-28 (Q3SWY9; physiological direction left-to-right; by similarity); RRAGA, Ras-related GTP-binding protein A (Q3SX43; physiological direction left-to-right; by similarity); EEF2, Elongation factor 2 (Q3SYU2; physiological direction left-to-right; by similarity); RHOF, Rho-related GTP-binding protein RhoF (Q3SZA1; physiological direction left-to-right; by similarity); RAN, GTP-binding nuclear protein Ran (Q3T054; physiological direction left-to-right; by similarity); SAR1A, Small COPII coat GTPase SAR1A (Q3T0D7; physiological direction left-to-right; by similarity); RAB7A, Ras-related protein Rab-7a (Q3T0F5; physiological direction left-to-right; by similarity); SAR1B, Small COPII coat GTPase SAR1B (Q3T0T7; physiological direction left-to-right; by similarity); RHOB, Rho-related GTP-binding protein RhoB (Q3ZBW5; physiological direction left-to-right; by similarity); RAB19, Ras-related protein Rab-19 (Q3ZC27; physiological direction left-to-right; by similarity); TUBA1C, Tubulin alpha-1C chain (Q3ZCJ7; physiological direction left-to-right; by similarity); RHEB, GTP-binding protein Rheb (Q56JV3; physiological direction left-to-right; by similarity); DRG2, Developmentally-regulated GTP-binding protein 2 (Q58D56; by similarity); ATL1, Atlastin-1 (Q58D72; physiological direction left-to-right; by similarity); GTPBP1, GTP-binding protein 1 (Q58DC5; physiological direction left-to-right; by similarity); RAB13, Ras-related protein Rab-13 (Q58DS5; physiological direction left-to-right; by similarity); RAB5C, Ras-related protein Rab-5C (Q58DS9; physiological direction left-to-right; by similarity); RAB25, Ras-related protein Rab-25 (Q58DW6; physiological direction left-to-right; by similarity); RASL11B, Ras-like protein family member 11B (Q5E9J3; by similarity); RHOT2, Mitochondrial Rho GTPase 2 (Q5E9M9; physiological direction left-to-right; by similarity); RHEBL1, GTPase RhebL1 (Q7YS69; physiological direction left-to-right; by similarity); RAB27B, Ras-related protein Rab-27B (Q8HZJ5; physiological direction left-to-right; by similarity); RAC2, Ras-related C3 botulinum toxin substrate 2 (Q9TU25; physiological direction left-to-right; by similarity)
- Caenorhabditis elegans: let-60, Ras protein let-60 (P22981; experimental; PMID:39809765); eef-2, Elongation factor 2 (P29691; physiological direction left-to-right; by similarity); rheb-1, GTP-binding protein Rheb homolog 1 (P34443; physiological direction left-to-right; by similarity); ZK1236.1, Translation factor GUF1 homolog, mitochondrial (P34617; by sequence model); tba-2, Tubulin alpha-2 chain (P34690; physiological direction left-to-right; by similarity); dyn-1, Dynamin (P39055); gop-2, GPN-loop GTPase 1 (P46577; physiological direction left-to-right; by similarity); tba-8, Tubulin alpha-8 chain (P52274; physiological direction left-to-right; by similarity); mec-12, Tubulin alpha-3 chain (P91910; physiological direction left-to-right; by similarity); ced-10, Ras-related protein ced-10 (Q03206; physiological direction left-to-right; by similarity); cdc-42, Cell division control protein 42 homolog (Q05062; physiological direction left-to-right; by similarity); arf-1, ADP-ribosylation factor 1-like 2 (Q10943; by similarity); rap-1, Ras-related protein Rap-1 (Q18246; by similarity); rho-1, Ras-like GTP-binding protein rhoA (Q22038; physiological direction left-to-right; by similarity); fzo-1, Transmembrane GTPase fzo-1 (Q23424; by similarity); sar-1, Small COPII coat GTPase SAR1 (Q23445; physiological direction left-to-right; by similarity); rab-18, Ras-related protein Rab-18 (Q8MXS1; physiological direction left-to-right; by similarity); drp-1, Dynamin-1-like protein drp-1 (Q8WQC9; by similarity); rac-2, Ras-related protein rac-2 (Q94124; physiological direction left-to-right; by similarity); rab-10, Ras-related protein Rab-10 (Q94148; physiological direction left-to-right; experimental; PMID:26633194); warf-1, ADP-ribosylation factor homolog 1 (Q94231; by similarity); gfm-1, Elongation factor G, mitochondrial (Q9XV52; physiological direction left-to-right; by similarity)
- Campylobacter jejuni subsp. jejuni serotype O:23/36 (strain 81-176): dlp2, Dynamin-like protein 2 (A0A0H3PJK4; experimental; PMID:30131557); dlp1, Dynamin-like protein 1 (A0A0H3PJL7; experimental; PMID:30131557); tuf, Elongation factor Tu (A1VYI6; physiological direction left-to-right; by sequence model); lepA, Elongation factor 4 (A1W018; by sequence model)
- Candida albicans (strain SC5314 / ATCC MYA-2876) (Yeast): RHO1, GTP-binding protein RHO1 (O42825; physiological direction left-to-right; by similarity); CDC42, Cell division control protein 42 homolog (P0CY33; physiological direction left-to-right; by similarity); GUF1, Translation factor GUF1, mitochondrial (Q59P53; by sequence model); SAR1, Small COPII coat GTPase SAR1 (Q59S78; experimental; PMID:11921090); EFT2, Elongation factor 2 (Q5A0M4; physiological direction left-to-right; by similarity); CAALFM_C406790WA, GPN-loop GTPase 3 (Q5A0W6; physiological direction left-to-right; by similarity)
- Clostridium botulinum C phage (Clostridium botulinum C bacteriophage): tubZ, Tubulin-like protein TubZ (Q331T7; experimental; PMID:22538818, PMID:28230082)
- Cricetulus griseus (Chinese hamster) (Cricetulus barabensis griseus): EEF2, Elongation factor 2 (P09445; physiological direction left-to-right; by similarity); EEF1A1, Elongation factor 1-alpha 1 (P62629; physiological direction left-to-right; by similarity); TUBA1B, Tubulin alpha-1B chain (P68361; physiological direction left-to-right; by similarity); TUBA1A, Tubulin alpha-1A chain (P68362; physiological direction left-to-right; by similarity); TUBA1C, Tubulin alpha-1C chain (P68365; physiological direction left-to-right; by similarity); SAR1B, Small COPII coat GTPase SAR1B (Q9QVY3; physiological direction left-to-right; experimental; PMID:11739406)
- Cupriavidus metallidurans (strain ATCC 43123 / DSM 2839 / NBRC 102507 / CH34) (Ralstonia metallidurans): tuf1, Elongation factor Tu (Q1LI13; physiological direction left-to-right; by sequence model); lepA, Elongation factor 4 (Q1LKM8; by sequence model); icmF, Fused isobutyryl-CoA mutase (Q1LRY0; experimental; PMID:22167181)
- Drosophila melanogaster (Fruit fly): Rab2, Ras-related protein Rab-2 (O18333; by similarity); fzo, Transmembrane GTPase fzo (O18412; by similarity); Rab7, Ras-related protein Rab7 (O76742; physiological direction left-to-right; by similarity); Ras64B, Ras-like protein 2 (P04388; by similarity); alphaTub84B, Tubulin alpha-1 chain (P06603; physiological direction left-to-right; by similarity); alphaTub85E, Tubulin alpha-2 chain (P06604; physiological direction left-to-right; by similarity); alphaTub84D, Tubulin alpha-3 chain (P06605; physiological direction left-to-right; by similarity); alphaTub67C, Tubulin alpha-4 chain (P06606; physiological direction left-to-right; by similarity); Rap1, Ras-related protein Rap1 (P08645; by similarity); Ras85D, Ras-like protein 1 (P08646; by similarity); eEF2, Eukaryotic translation elongation factor 2 (P13060; physiological direction left-to-right; by similarity); shi, Dynamin (P27619); Rac1, Ras-related protein Rac1 (P40792; physiological direction left-to-right; by similarity); Cdc42, Cdc42 homolog (P40793; by similarity); Rho1, Ras-like GTP-binding protein Rho1 (P48148; physiological direction left-to-right; by similarity); Rala, Ras-related protein Ral-a (P48555; physiological direction left-to-right; by similarity); Arf1, ADP-ribosylation factor 1 (P61209; by similarity); RhoL, Ras-like GTP-binding protein RhoL (Q24192; physiological direction left-to-right; by similarity); eIF2gamma, Eukaryotic translation initiation factor 2 subunit 3 (Q24208; by similarity); Marf, Transmembrane GTPase Marf (Q7YU24); Rab5, Ras-related protein Rab5 (Q9V3I2; physiological direction left-to-right; by similarity); atl, Atlastin (Q9VC57; physiological direction left-to-right; experimental; PMID:25407413, PMID:38509071); Rheb, GTP-binding protein Rheb homolog (Q9VND8; physiological direction left-to-right; by similarity); waw, Translation factor waclaw, mitochondrial (Q9VRH6; by sequence model); HBS1, Protein HBS1 (Q9W074; physiological direction left-to-right; by similarity)
- Escherichia coli (strain K12): appA, Phytase AppA (P07102; physiological direction left-to-right; experimental; PMID:6282821); fusA, Elongation factor G (P0A6M8; physiological direction left-to-right; experimental; PMID:8985244); ffh, Signal recognition particle protein (P0AGD7; experimental; PMID:11735405); tufA, Elongation factor Tu 1 (P0CE47; physiological direction left-to-right; experimental; PMID:2157708, PMID:2684669); tufB, Elongation factor Tu 2 (P0CE48; physiological direction left-to-right; by sequence model); bipA, Large ribosomal subunit assembly factor BipA (P0DTT0; experimental; PMID:30305394); ftsY, Signal recognition particle receptor FtsY (P10121; experimental; PMID:11735405, PMID:17682051); yjiA, Zinc chaperone YjiA (P24203; physiological direction left-to-right; experimental; PMID:14696199, PMID:24449932); argK, GTPase ArgK (P27254; experimental; PMID:18950999); yeiR, Zinc chaperone YeiR (P33030; physiological direction left-to-right; experimental; PMID:22511334); lepA, Elongation factor 4 (P60785; experimental; PMID:20045415); ycjX, Ras-like GTPase YcjX (P76046; by similarity)
- Escherichia coli O127:H6 (strain E2348/69 / EPEC): lepA, Elongation factor 4 (B7UH09; by sequence model); bipA, Large ribosomal subunit assembly factor BipA (P0A3B2; experimental; PMID:9622352)
- Geobacillus kaustophilus (strain HTA426): icmF, Fused isobutyryl-CoA mutase (Q5KUG0; experimental; PMID:19864421, PMID:22167181); lepA, Elongation factor 4 (Q5KWZ3; by sequence model); tuf, Elongation factor Tu (Q5L3Z9; physiological direction left-to-right; by sequence model)
- Helicobacter pylori (strain ATCC 700392 / 26695) (Campylobacter pylori): lepA, Elongation factor 4 (O25122; by sequence model); bipA, Large ribosomal subunit assembly factor BipA (O25225; by sequence model); ftsY, Signal recognition particle receptor FtsY (O25458; by sequence model); HP_1079, ATP/GTP phosphatase (O25711; experimental; PMID:23825549); tuf, Elongation factor Tu (P56003; physiological direction left-to-right; by sequence model); ffh, Signal recognition particle protein (P56005; by sequence model)
